Organism: Mus musculus

Receptors in cell-cell communication lists:
- Cnga1 (Cyclic nucleotide-gated channel alpha-1): listed by MEBOCOST; metabolite channel
- Cnga3 (Cyclic nucleotide-gated channel alpha-3): listed by MEBOCOST; metabolite channel
- Pde2a (cGMP-dependent 3',5'-cyclic phosphodiesterase): listed by MEBOCOST; metabolite enzyme
- Pde3a (cGMP-inhibited 3',5'-cyclic phosphodiesterase 3A): listed by MEBOCOST; metabolite enzyme
- Pde3b (cGMP-inhibited 3',5'-cyclic phosphodiesterase 3B): listed by MEBOCOST; metabolite enzyme

Ligand: Cyclic GMP